Relations between molecules in a Homo sapiens pathway from Biofactoid.
These relations were computed from reaction records, so a cited paper may support only one of the underlying steps.

NAA40 controls expression of MAT1A, MTHFR, TYMS.

Genes (4): MAT1A, MTHFR, NAA40, TYMS

Pathway: Histone N-terminal acetyltransferase NAA40 links one-carbon metabolism to chemoresistance.